Biotin biosynthesis in Francisella tularensis subsp. mediasiatica (strain FSC147)

Class: Cofactor biosynthesis

Sub-pathway: biotin from 7,8-diaminononanoate
Step 1 of 2: ATP-dependent dethiobiotin synthetase BioD, gene bioD (FTM_0852), UniProt B2SGE0, EC 6.3.3.3
  (7R,8S)-7,8-diammoniononanoate + CO2 + ATP = (4R,5S)-dethiobiotin + ADP + phosphate + 3 H(+) [RHEA:15805]
  Cofactors: Mg(2+)
  Location: Cytoplasm
  Evidence for the pathway: by sequence model
Step 2 of 2: Biotin synthase, gene bioB (FTM_0855), UniProt B2SGE3, EC 2.8.1.6
  (4R,5S)-dethiobiotin + (sulfur carrier)-SH + 2 reduced [2Fe-2S]-[ferredoxin] + 2 S-adenosyl-L-methionine = (sulfur carrier)-H + biotin + 2 5'-deoxyadenosine + 2 L-methionine + 2 oxidized [2Fe-2S]-[ferredoxin] [RHEA:22060]
  Cofactors: [4Fe-4S] cluster, [2Fe-2S] cluster
  Evidence for the pathway: by sequence model
